MetaCyc pathway: homophytochelatin biosynthesis

2 reactions in ModelSEED biochemistry, ordered through shared intermediates.

1. rxn17491 | phytochelatin synthase | Glycine => GSH | EC 2.3.2.15
2. rxn22971 | RXN-12529.c | GSH + gamma-L-Glutamyl-L-cysteinyl-beta-alanine <=> Glycine + gamma-Glu-Cys-gamma-Glu-Cys-beta-Ala | EC 2.3.2.-

Classes: Detoxification

Contains: phytochelatins biosynthesis